The mevalonate pathway and the action of statins
3-Hydroxyl-3-methylglutaryl Coenzyme A (HMG-CoA) Reductase Inhibitor (Statin)-induced 28-kDa Interleukin-1β Interferes with Mature IL-1β Signaling. Facundo Davaro, et al. J Biol Chem. 2014 Jun 6;289(23):16214-16222. PMC4047391, F1

The mevalonate pathway and the action of statins. Statins inhibit the conversion of HMG-CoA to mevalonate by competitively inhibiting the rate-limiting enzyme HMG-CoA reductase. PP, pyrophosphate.
